A compound

Properties:
Formula: C14H10MgO6
Exact mass: 298.0328
Mol weight: 298.53

The compound described above: Magnesium salicylate
KEGG compound C07995
Also called: Magnesium salicylate anhydrous

Cross-references:
CAS: 18917-89-0
PubChem: 10196
NIKKAJI: J43.270I
